Transforming Growth FactorB1 in Regulating Fetal-Maternal Immune Tolerance in Normal and Pathological Pregnancy
Role of Transforming Growth Factor-β1 in Regulating Fetal-Maternal Immune Tolerance in Normal and Pathological Pregnancy. Dongyong Yang, et al. Front Immunol. 2021;12:689181. PMC8438197, F1

Active TGF-β1 functions via SMAD-dependent and/or SMAD-independent pathways. SMAD-dependent pathway: After TGF-β1 binds to specific receptors on the cell surface, phosphorylated TβR-I recruits and phosphorylates SMAD2 and SMAD3. Phosphorylated SMAD2 and/or SMAD3 combine with SMAD4 to form a trimeric complex, which can regulate gene expression in the nucleus. SMAD-independent pathway: After TGF-β1 binds to receptors, phosphorylated TβR-I recruits and phosphorylates signaling molecules, such as PI3K-AKT, p38 MAPK, NF-κB, and ERK, and participates in the regulation of gene expression.

Possible Mus musculus genes, matched automatically to the figure's text: Smad2, Smad3, Smad4, ap, Apk
